# CRTAM
Organism: Homo sapiens
Identifier: O95727
Protein name: Cytotoxic and regulatory T-cell molecule

Regulation collected from pathway and interaction resources:
1. CADM1 (Cell adhesion molecule 1) acts on CRTAM [Baccin2019, CellPhoneDB, Cellinker, DIP, HINT, ICELLNET, IntAct, Wojtowicz2020, connectomeDB2020; PMID 17823505, 32822567, 23871486, 15811952]
2. ADAM21 (Disintegrin and metalloproteinase domain-containing protein 21) acts on CRTAM [Cellinker; PMID 32589946]
3. DSC3 (Desmocollin-3) acts on CRTAM [Cellinker; PMID 32589946]
4. NTRK3 (NT-3 growth factor receptor) acts on CRTAM [Cellinker; PMID 32589946]
5. FOXP3 (Forkhead box protein P3) regulates transcription of CRTAM [HTRIdb; PMID 20554955]
6. Binding partners, no direction known: CRTAM [DIP, HINT, IntAct; PMID 23583034, 23871486]

Intercellular roles and location: adhesion, cell adhesion, cell surface, cell surface ligand, extracellular, ligand, plasma membrane, plasma membrane transmembrane, transmembrane, transmembrane predicted